Curated chemical-gene interactions, Comparative Toxicogenomics Database
Organism: Danio rerio

Interactions in context:
- the compound inhibits the reaction [[6-fluorotestosterone co-treated with Norgestrel] binds to and results in increased activity of AR protein] (PMID 33049310)
- the compound binds to and results in increased activity of ESR2A protein (PMID 33049310)
- the compound binds to and results in increased activity of ESR2B protein (PMID 33049310)
- the compound binds to and results in increased activity of THRB protein (PMID 33049310)

Compound: pronamide (MeSH C001059)
